MIR887 (Homo sapiens): relations recorded in Comparative Toxicogenomics Database

MIR887 is affected by 2,3,7,8-tetrachlorodibenzodioxine [PMID 30096437]; biphenyl-4-amine [PMID 24857880]; decabromodiphenyl ether [PMID 34166751]; paracetamol [PMID 29067470].